MNXR172889: tryptophan 2,3-dioxygenase

Reaction: Tryptophan 2,3-dioxygenase (MNXM1100216) + Fe(3+) (MNXM1370984) + heme b (MNXM249) + 5-fluorotryptophan (MNXM48359) = Enzyme-ferric Fe(III) heme-Fluorotryptophan complex (MNXM1100218)
Not balanced or not checked.
Compounds:
- Tryptophan 2,3-dioxygenase (MNXM1100216; sabiorkM:31159)
- Fe(3+) (MNXM1370984; chebi:29034), Fe, charge 3, SMILES [Fe+3]
- heme b (MNXM249; chebi:60344), C34H30FeN4O4, charge -2, SMILES C=CC1=C(C)C2=CC3=C(C=C)C(C)=C4C=C5C(C)=C(CCC(=O)[O-])C6=[N+]5[Fe-2]5(N7C(=CC1=[N+]25)C(C)=C(CCC(=O)[O-])C7=C6)N43
- 5-fluorotryptophan (MNXM48359; chebi:77837), C11H11FN2O2, charge 0, SMILES NC(CC1=CNC2=C1C=C(F)C=C2)C(=O)O
- Enzyme-ferric Fe(III) heme-Fluorotryptophan complex (MNXM1100218; sabiorkM:31161)
EC numbers: 1.13.11.11 (tryptophan 2,3-dioxygenase)

The same reaction in each source database:
- SABIO-RK 15115: Fe3+ + Heme + 5-Fluorotryptophan + Tryptophan 2,3-dioxygenase = Enzyme-ferric Fe(III) heme-Fluorotryptophan complex
